Biosynthesis of cinnamycin B in Actinomadura atramentaria DSM 43919

Organism: Actinomadura atramentaria DSM 43919 (NCBI taxon 1120936)
Biosynthetic class: ribosomal, RiPP
Locus: NZ_KB907211.1, positions 317875-335464
Annotation: completeness unknown, quality questionable.

Compounds
- cinnamycin B

Genes, in cluster order
- G339_RS0111955 (WP_019631317.1; 137 aa, - strand): ester cyclase. predicted role: biosynthetic, additional; domains PF07366
- G339_RS33370 (WP_019631318.1; 126 aa, + strand): hypothetical protein
- G339_RS0111965 (WP_019631319.1; 410 aa, + strand): hypothetical protein
- G339_RS0111970 (WP_205625531.1; 222 aa, + strand): hypothetical protein
- G339_RS0111975 (WP_026341366.1; 142 aa, + strand): helix-turn-helix domain-containing protein
- G339_RS0111980 (WP_019631322.1; 123 aa, + strand): DUF4180 domain-containing protein
- G339_RS0111985 (WP_026341367.1; 113 aa, + strand): DUF5713 family protein
- G339_RS0111990 (WP_019631324.1; 277 aa, - strand): NAD(P)H-binding protein. predicted role: other
- G339_RS40365 (WP_033322849.1; 136 aa, + strand): helix-turn-helix transcriptional regulator
- G339_RS40370 (WP_019631325.1; 182 aa, + strand): hypothetical protein
- G339_RS0112000 (WP_019631326.1; 70 aa, - strand): hypothetical protein
- G339_RS0112005 (WP_026341368.1; 337 aa, - strand): hypothetical protein
- G339_RS0112010 (WP_019631328.1; 349 aa, - strand): glucose 1-dehydrogenase. predicted role: biosynthetic, additional; domains ADH_N
- G339_RS40375 (WP_019631329.1; 666 aa, - strand): ATP-binding cassette domain-containing protein. predicted role: transport
- G339_RS0112020 (WP_019631330.1; 302 aa, - strand): Nif11-like leader peptide family natural product precursor. predicted role: biosynthetic, additional; domains TIGR03798
- G339_RS0112025 (WP_019631331.1; 1073 aa, - strand): type 2 lanthipeptide synthetase LanM family protein. predicted role: biosynthetic; domains DUF4135, LANC_like
- G339_RS0112030 (WP_019631332.1; 79 aa, - strand): cinnamycin family lantibiotic
- G339_RS0112035 (WP_019631333.1; 123 aa, - strand): hypothetical protein
- G339_RS0112040 (WP_019631334.1; 336 aa, - strand): LacI family DNA-binding transcriptional regulator. predicted role: regulatory

References: PMID 27255974